CTP biosynthesis via de novo pathway in Haloquadratum walsbyi (strain DSM 16790 / HBSQ001)

Class: Pyrimidine metabolism

Sub-pathway: UDP from UMP (UMPK route)
Step 1 of 1: Uridylate kinase, gene pyrH (HQ_1098A), UniProt Q18DR1, EC 2.7.4.22
  UMP + ATP = UDP + ADP [RHEA:24400]
  Regulation: Inhibited by UTP.
  Location: Cytoplasm
  Evidence for the pathway: by sequence model

Sub-pathway: CTP from UDP
Step 2 of 2: CTP synthase, gene pyrG (HQ_3195A), UniProt Q18FG3, EC 6.3.4.2
  UTP + L-glutamine + ATP + H2O = CTP + L-glutamate + ADP + phosphate + 2 H(+) [RHEA:26426]
  L-glutamine + H2O = L-glutamate + NH4(+) [RHEA:15889]
  UTP + NH4(+) + ATP = CTP + ADP + phosphate + 2 H(+) [RHEA:16597]
  Regulation: Allosterically activated by GTP, when glutamine is the substrate; GTP has no effect on the reaction when ammonia is the substrate. The allosteric effector GTP functions by stabilizing the protein conformation that binds the tetrahedral intermediate(s) formed during glutamine hydrolysis. Inhibited by the product CTP, via allosteric rather than competitive inhibition.
  Function: Catalyzes the ATP-dependent amination of UTP to CTP with either L-glutamine or ammonia as the source of nitrogen. Regulates intracellular CTP levels through interactions with the four ribonucleotide triphosphates.
  Evidence for the pathway: by sequence model
